MNXR117225: 3-hydroxy-5-methylhex-4-enoyl-CoA dehydrogenase

Reaction: a reduced two electron carrier + 5-Methyl-3-oxo-4-hexenoyl-CoA = 3-Hydroxy-5-methylhex-4-enoyl-CoA + Acceptor
Not balanced or not checked.
Compounds:
- a reduced two electron carrier (MNXM36; metacycM:Donor-H2), H4*, charge 0, SMILES [H][*]([H])([H])[H]
- 5-Methyl-3-oxo-4-hexenoyl-CoA (MNXM738151; keggC:C16471), C28H44N7O18P3S, charge 0, SMILES CC(C)=CC(=O)CC(=O)SCCNC(=O)CCNC(=O)[C@H](O)C(C)(C)COP(=O)(O)OP(=O)(O)OC[C@H]1O[C@@H](N2C=NC3=C2N=CN=C3N)[C@H](O)[C@@H]1OP(=O)(O)O
- 3-Hydroxy-5-methylhex-4-enoyl-CoA (MNXM738112; keggC:C16469), C28H46N7O18P3S, charge 0, SMILES CC(C)=CC(O)CC(=O)SCCNC(=O)CCNC(=O)[C@H](O)C(C)(C)COP(=O)(O)OP(=O)(O)OC[C@H]1O[C@@H](N2C=NC3=C2N=CN=C3N)[C@H](O)[C@@H]1OP(=O)(O)O
- Acceptor (MNXM8975; keggC:C00028)
EC numbers: 1.1.1; 1.1.1.-

The same reaction in each source database:
- MetaCyc RXN-11920 (3-hydroxy-5-methylhex-4-enoyl-CoA dehydrogenase): 3-hydroxy-5-methylhex-4-enoyl-CoA + an oxidized electron carrier => 5-methyl-3-oxo-4-hexenoyl-CoA + a reduced two electron carrier
- ModelSEED rxn22232 (3-hydroxy-5-methylhex-4-enoyl-CoA dehydrogenase; RXN-11920.c): 3-Hydroxy-5-methylhex-4-enoyl-CoA + Acceptor = 5-Methyl-3-oxo-4-hexenoyl-CoA + Donor-H2
